LREE regulates bile acid metabolism through intestinal flora
Linderae Radix Ethanol Extract Alleviates Diet-Induced Hyperlipidemia by Regulating Bile Acid Metabolism Through gut Microbiota. Tao Jiang, et al. Front Pharmacol. 2021;12:627920. PMC7925880, F6

LREE regulates bile acid metabolism through intestinal flora. Red arrows and blue arrows indicate up-regulation and down-regulation after LREE treatment. Normally, most of the primary bile acids are produced by cholesterol through the classical metabolic pathway involving CYP7A1 and CYP8B1. Primary bile acids form conjugated bile acids through the bile duct and are discharged into the intestine. Most of the conjugated bile acids are reabsorbed by the ASBT/OST system and participate in the enterohepatic circulation of bile acids. A small proportion of conjugated bile acids are deconjugated and dehydroxylated by microbiota, converting to secondary bile acids. Different secondary bile acids can activate or inhibit FXR and lead to the release of FGF15. Subsequently, FGF15 entered the liver via the hepatic portal vein to inhibit the expression of CYP7A1 and maintain bile acid levels together with the reabsorbed bile acids. LREE can restore the expression of ASBT, OST-α, FXR, CYP7A1 affected by hyperlipidemia, restore the reabsorption of bile acids, and promote the conversion of cholesterol into bile acids. Meanwhile, LREE increases the synthesis of secondary bile acids and accelerates their excretion through intestinal flora. Increased bile acid metabolism will increase the rate of lipid metabolism and maintain lipid homeostasis in the body.

Automatic matches of the figure's words to Homo sapiens gene names (unchecked): FGFR4, HNF4A, LDLR
Automatic matches of the figure's words to Mus musculus gene names (unchecked): Fgf15, Fgfr4, Hnf4a, ba, Eh, Ldlr
